Reaction: 1-tetradecanoyl-sn-glycerol 3-phosphate + a soluble [acyl-carrier protein] = sn-glycerol 3-phosphate + O-(S-tetradecanoylpantetheine-4'-phosphoryl)-L-serine residue
Mass and charge balanced.
Compounds:
- 1-tetradecanoyl-sn-glycerol 3-phosphate (MNXM1371573; chebi:72683), C17H33O7P, charge -2, SMILES CCCCCCCCCCCCCC(=O)OC[C@@H](O)COP(=O)([O-])[O-]
- a soluble [acyl-carrier protein] (MNXM740695; metacycM:ACP), C14H25N3O8PS*2, charge -1, SMILES [*]N[C@@H](COP(=O)([O-])OCC(C)(C)[C@@H](O)C(=O)NCCC(=O)NCCS)C([*])=O
- sn-glycerol 3-phosphate (MNXM66; chebi:57597), C3H7O6P, charge -2, SMILES O=P([O-])([O-])OC[C@H](O)CO
- O-(S-tetradecanoylpantetheine-4'-phosphoryl)-L-serine residue (MNXM728549; chebi:78477), C28H51N3O9PS*2, charge -1, SMILES [*]N[C@@H](COP(=O)([O-])OCC(C)(C)[C@@H](O)C(=O)NCCC(=O)NCCSC(=O)CCCCCCCCCCCCC)C([*])=O

The same reaction in each source database:
- MetaCyc: a myristoyl-[acp] + sn-glycerol 3-phosphate => 1-myristoyl-sn-glycerol 3-phosphate + a soluble [acyl-carrier protein]

Names: glycerol-3-phosphate 1-O-acyltransferase
EC numbers: 2.3.1.15 (glycerol-3-phosphate 1-O-acyltransferase)
Source identifiers: MetaCyc RXN-17017
MetaNetX MNXR151272
